EC 2.7.3.3: arginine kinase (BRENDA) (part 10 of 11)
Reaction: ATP + L-arginine = ADP + Nomega-phospho-L-arginine

Cloning:
- amplification of cDNA for arginine kinase; Aphrocallistes beatrix, Suberites ficus, Clathria prolifera, Hartaetosiga gracilis, Monosiga ovata [Conejo 2008]
- amplification of cDNA for arginine kinase. There are three unique arginine kinase genes in the choanoflagellate Monosiga brevicollis; Monosiga brevicollis [Conejo 2008]
- cDNAs of the two-domain arginine kinase and its separated domains 1 and 2 from Anthopleura japonicus, are cloned into the plasmid pMAL, and recombinant enzymes are expressed in Escherichia coli as MBP fusion proteins; Anthopleura japonica [Tada 2008]
- cloned in prokaryotic expression plasmid pET-28a, and then expressed in Escherichia coil strain Rosetta in dissoluble form; Metapenaeus ensis [Wang 2009]
- cloned it in pMAL plasmid and expressed it in Escherichia coli as a fusion protein with maltose-binding protein; Toxocara canis [Wickramasinghe 2007]
- cloning of cDNAs into pMAL plasmid and expression in Escherichia coli as a fusion protein with MBP tag or hexameric His tag; Sabellastarte spectabilis [Uda 2007]
- DNA and amino acid sequence determination and analysis, sequence comparisons; Procambarus clarkii [Chen 2013]
- DNA and amino acid sequence determination and analysis, sequence comparisons and phylogenetic analysis, recombinant expression of C-terminally His6-tagged enzyme in Escherichia coli strain BL21; Myzostoma cirriferum [Yano 2016]
- DNA and amino acid sequence determination and analysis, sequence comparisons and phylogenetic tree; Amphibalanus amphitrite [Zhang 2016]
- domain 2 is separated from the two-domain enzyme and expressed in Escherichia coli, domain 2 still exhibits activity. Expression of mutants of domain 2 in Escherichia coli: H60G, H60R and D197G; Corbicula japonica [Suzuki 2003]
- expressed as a fusion protein with maltose-binding protein in Escherichia coli JM109 cells; Toxocara canis [Kulathunga 2012]
- expressed as a fusion protein with maltose-binding protein in Escherichia coli TB1 cells; Ascaris suum [Nagataki 2012]
- expressed as a His-tagged fusion protein in Escherichia coli BL21 cells; Bombyx mori [Liu 2009]
- expressed as fusion proteins with the maltose-binding protein in Escherichia coli. When expressed alone, domain 1 displays minimal activity. When expressed alone, domain 2 has significantly higher activity and catalytic efficiency that the two-domain wild-type AK, when domain 1 is inactivated using the Y68A mutation, activity is about 50% of the wild-type enzyme and when domain 2 is inactivated using the Y68A mutation, activity is retained at about 12% of the wild-type level; Abyssogena kaikoi [Uda 2008]
- expressed as maltose-binding protein enzyme fusion protein in Escherichia coli TB-1 cells; Abyssogena kaikoi [Suzuki 2012]
- expressed in Escherichia coli; Locusta migratoria manilensis, Sabellastarte spectabilis [Wu 2007a, Uda 2007]
- expressed in Escherichia coli as a fusion protein with maltose-binding protein; Toxocara canis [Wickramasinghe 2007]
- expressed in Escherichia coli as a fusion with maltose-binding protein; Cissites cephalotes [Tanaka 2007]
- expressed in Escherichia coli BL21 (DE3) cells; Apostichopus japonicus [Zhang 2006b]
- expressed in Escherichia coli BL21 (DE3) codon plus cells by prokaryotic expression plasmid pGEX-4T-2 as glutathione S-transferase arginine kinase fusion protein; Penaeus vannamei [Yao 2009]
- expressed in Escherichia coli BL21 cells; Anthopleura japonica, Scylla serrata [Tada 2010, Shen 2011]
- expressed in Escherichia coli BL21(DE3) cells; Macrobrachium rosenbergii, Myxococcus xanthus [Arockiaraj 2011, Bragg 2012]
- expressed in Escherichia coli BL21(DE3) Codon Plus cells; Apostichopus japonicus, Locusta migratoria manilensis [Wu 2011, Wu 2012, Li 2013]
- expressed in Escherichia coli BL21(DE3)pLysS cells; Trypanosoma cruzi [Fernandez 2007]
- expressed in Escherichia coli by two prokaryotic expression plasmids, pET-30a and pET-28a28a. The recombinant protein is expressed as inclusion bodies using pET-30a. Using expression plasmid, pET-28a, and changing the expression conditions results in a soluble and functional form of arginine kinase; Locusta migratoria manilensis [Wu 2007b]
- expressed in Escherichia coli M15 cells; Lucilia cuprina [Ilg 2012]
- expressed in Escherichia coli Rosetta cells; Metapenaeus ensis, Limulus polyphemus [Liu 2011, Wang 2013a]
- expressed in Escherichia coli strain BL21 (DE3); Apostichopus japonicus [Zhang 2006a]
- expression in Escherichia coli; Trypanosoma brucei, Limulus polyphemus, Trypanosoma cruzi, Pleocyemata sp., Desulfotalea psychrophila, Frankliniella occidentalis [Pereira 2002, Zhou 1997, Strong 1996, Pereira 2000, Gattis 2004, Andrews 2008, Dong 2019]
- expression in Escherichia coli as a histidine-tagged protein; Plodia interpunctella [Binder 2001]
- expression in Escherichia coli BL21; Apostichopus japonicus [Liu 2008]
- expression in Escherichia coli BL21 (DE3); Corallium rubrum [Matsuo 2017]
- expression in Escherichia coli BL21(DE3) Rosetta; Polybetes pythagoricus [Laino 2017]
- expression of Cissites arginine kinase protein in Escherichia coli as a fusion with maltose-binding protein; Cissites cephalotes [Tanaka 2007]
- expression of wild-type and mutant enzymes (Y75F, Y75D, P272G, P272R, Y75F/P272G and Y75D/P272R) in Escherichia coli BL21 (DE3); Locusta migratoria manilensis [Wu 2008a]
- gene AK1 or Tb927.9.6170, located on chromosome 9, DNA and amino acid sequence determination and analysis, phylogenetic analysis, recombinant overexpression of full-length and truncated versions of epitope tagged isozyme AK1; Trypanosoma brucei [Ooi 2015]
- gene AK1, DNA and amino acid sequence determination and analysis, recombinant expression of C-terminally His6-tagged isozyme AK1 in Escherichia coli strain BL21 (DE3). The prokaryotic protein expression host Escherichia coli uses the standard genetic code while Tetrahymena pyriformis uses an alternative genetic code where TAA and TAG code for glutamine instead of a stop codon, therefore a TAA codon in AK1 is replaced with CAA; Tetrahymena pyriformis [Michibata 2014]
- gene AK2, DNA and amino acid sequence determination and analysis, recombinant expression of C-terminally His6-tagged isozyme AK2 in Escherichia coli strain BL21(DE3). The prokaryotic protein expression host Escherichia coli uses the standard genetic code while Tetrahymena pyriformis uses an alternative genetic code where TAA and TAG code for glutamine instead of a stop codon., therefore two TAA and three TAG codons in AK2 are replaced with CAA and CAG; Tetrahymena pyriformis [Michibata 2014]
- gene argk-1, DNA and amino acid sequence determination and analysis, sequence comparisons, molecular genetic and phylogenetic analysis; Caenorhabditis elegans [Fraga 2015]
- gene cloned and inserted into the prokaryotic expression plasmid pET-21b, expression in a soluble and functional form in Escherichia coli; Apostichopus japonicus [Guo 2003]
- gene HcAK, DNA and amino acid sequence determination and analysis, sequence comparisons, recombinant expression of soluble N-terminally His-tagged enzyme in Escherichia coli strain BL21(DE3); Haemonchus contortus [Umair 2013]
- gene Tb09.160.4560, sequence comparisons of Trypanosoma brucei isozymes AK1-3, recombinant expression of N-terminally His-tagged isozyme in Escherichia coli strain BL21(DE3); Trypanosoma brucei brucei [Voncken 2013]
- gene Tb927.9.6230, sequence comparisons of Trypanosoma brucei isozymes AK1-3; Trypanosoma brucei brucei [Voncken 2013]
- gene TbAK3, sequence comparisons of Trypanosoma brucei isozymes AK1-3; Trypanosoma brucei brucei [Voncken 2013]
- gene TcAK, DNA and amino acid sequence determination and analysis, sequence comparisons, recombinant expression of soluble N-terminally His-tagged enzyme in Escherichia coli strain BL21(DE3); Teladorsagia circumcincta [Umair 2013]
- gene YH65_02995, sequence comparisons and phylogenetic analysis, recombinant expression of His6-tagged enzyme in Escherichia coli strain BL21(DE3); Sulfurovum lithotrophicum [Suzuki 2013]
- isoform AK2 fused to maltose-binding protein is expressed in Escherichia coli TB1 cells; Sabellastarte spectabilis [Uda 2010]
- open reading frame of Toxocara canis arginine kinase is cloned into the BamHI/SalI site of pMAL-c2X. The maltose-binding protein (MBP)-Toxocara canis arginine kinase fusion protein is expressed in Escherichia coli TB1 cells by induction with 1 mM IPTG at 25°C for 24 h; Toxocara canis [Sawada 2008]
- recombinant expression of His-tagged enzyme in Escherichia coli strain Rossta; Penaeus chinensis [Zhang 2013]
- recombinant expression of His6-tagged isozyme AK1 in Escherichia coli strain TB1; Neocaridina denticulata [Suzuki 2014]
- recombinant expression of His6-tagged isozyme AK2 in Escherichia coli strain TB1; Neocaridina denticulata [Suzuki 2014]
- recombinant expression of wild-type and mutant enzymes in Escherichia coli strain BL21 (DE3); Locusta migratoria manilensis [Wu 2014]
- the His6-tagged enzyme is expressed in Escherichia coli BL21(DE3) cells; Penaeus japonicus [Wang 2013b]

Purification:
- Amberlite IR120BNA column chromatography and reverse-phase high performance liquid chromatography; Sabellastarte spectabilis [Uda 2007]
- ammonium sulfate precipitation and Q Sepharose column chromatography; Scylla serrata [Shen 2011]
- ammonium sulfate precipitation, Q-Sepharose column chromatography, and Sephacryl S-200 gel filtration; Amphioctopus fangsiao [Shen 2012]
- amylose resin column chromatography; Toxocara canis, Ascaris suum, Abyssogena kaikoi [Wickramasinghe 2007, Nagataki 2012, Suzuki 2012]
- CM-cellulose column chromatography, Sephacryl S-100 gel filtration, and DEAE-Sepharose column chromatography; Metapenaeus ensis [Wang 2009]
- DEAE-Sepharose column chromatography; Penaeus chinensis [Sheng 2009]
- enzyme form AK1 and enzyme form AK2; Pecten maximus [Reddy 1991]
- glutathione Sepharose 4B column chromatography; Penaeus vannamei [Yao 2009]
- MBPTrap HP column chromatography; Myxococcus xanthus [Bragg 2012]
- native enzyme from abdominal muscles; Penaeus vannamei [Lopez-Zavala 2013]
- native enzyme from muscle by ammonium sulfate fractionation, dialysis, and anion exchange chromatography; Procambarus clarkii [Chen 2013]
- native enzyme from muscle, 2.4fold by ammonium sulfate fractionation, gel filtration, affinity chromatography, and dialysis; Euphausia superba [Fang 2014]
- native enzyme from muscle, 2.4fold by ammonium sulfate fractionation, gel filtration, and affinity chromatography; Euphausia superba [Si 2014]
- Ni-column chromatography and Superdex-75 gel filtration; Trypanosoma cruzi [Fernandez 2007]
- Ni-NTA column chromatography; Anthopleura japonica [Tada 2010]
- Ni-NTA column chromatography, gel filtration; Bombyx mori [Liu 2009]
- Ni2+-nitrilotriacetic acid column chromatography and Superdex 200HR 10/30 gel filtration; Apostichopus japonicus [Zhang 2006b]
- Ni2+-NTA agarose column chromatography; Ctenocephalides felis, Lucilia cuprina [Werr 2009, Ilg 2012]
- Ni2+-NTA column chromatography; Bombyx mori [Kang 2011]
- Ni2+-NTA column chromatography and Superdex 200HR 10/30 gel filtration; Apostichopus japonicus [Zhang 2006a]
- nickel affinity column chromatography; Metapenaeus ensis [Liu 2011]
- partial; Musca domestica [Rockstein 1972]
- recombinant C-terminally His6-tagged enzyme from Escherichia coli strain BL21 by nickel affinity chromatography; Myzostoma cirriferum [Yano 2016]
- recombinant C-terminally His6-tagged isozyme AK1 from Escherichia coli strain BL21 (DE3) by nickel affinity chromatography; Tetrahymena pyriformis [Michibata 2014]
- recombinant enzyme; Plodia interpunctella, Apostichopus japonicus [Binder 2001, Guo 2003]
- recombinant enzyme from Escherichia coli; Limulus polyphemus [Zhou 1997]
- recombinant fusion protein; Toxocara canis [Sawada 2008]
- recombinant His-tagged enzyme from Escherichia coli strain Rossetta by nickel affinity chromatography; Penaeus chinensis [Zhang 2013]
- recombinant His6-tagged enzyme in Escherichia coli strain BL21(DE3) by metal affinity chromatography; Sulfurovum lithotrophicum [Suzuki 2013]
- recombinant His6-tagged isozyme AK1 from Escherichia coli strain TB1 by nickel affinity chromatography; Neocaridina denticulata [Suzuki 2014]
- recombinant N-terminally His-tagged isozyme from Escherichia coli strain BL21(DE3) by metal affinity chromatography; Trypanosoma brucei brucei [Voncken 2013]
- recombinant wild-type and mutant enzymes from Escherichia coli strain BL21 (DE3); Locusta migratoria manilensis [Wu 2014]
- Sephacryl S-200 HR gel filtration and DEAE Sepharose CL-6B fast flow column chromatography; Locusta migratoria manilensis [Li 2006]
- Sephacryl S-200HR gel filtration and DEAE Sepharose CL-6B fast flow chromatography; Locusta migratoria manilensis [Xia 2007]
- Sephadex G-75 gel filtration; Locusta migratoria manilensis [Wu 2007a]
- the crude AK-1 fusion protein fused with maltose binding protein is purified using pMAL protein fusion and purification system protocol; Macrobrachium rosenbergii [Arockiaraj 2011]
- three-dimensional crystal structure of an arginine kinase transition-state analogue complex refined at 1.2 A resolution; Limulus polyphemus [Yousef 2002]

Renaturation:
- addition of 1% (v/v) Tween-20 and 0.6% (w/v) SDS to the dilution system leads to higher renaturation efficiency; Locusta migratoria manilensis [Wu 2007a]
- after denaturation, the recombinant AK is successfully renatured and confirmed to be enzymatically active. Addition of Tween-20 and SDS to the dilution system lead to higher renaturation efficiency; Locusta migratoria manilensis [Wu 2007b]
- in 0.2 mM KCl; Penaeus chinensis [Tang 2006]
- reactivation of denatured enzyme AK: human cyclophilin A (CyPA) has a peptidyl-prolyl cis-trans isomerase (PPIase)-independent chaperone-like activity during enzyme AK folding. Recombinant rhCyPA can form dimers and trimers during the purification procedure, catalytically inactive recombinant cyclophilin A mutant variant Q63A has even more efficiency to suppress aggregation and improve reactivation yields of enzyme AK than the wild-type cyclophilin A, overview. Catalytically inactive cyclophilin A mutants R55A, F60A, and H126A can also act as chaperones in arginine kinase folding. The refolding is initiated by a 50fold dilution in 20 mM Tris-HCl buffer, pH 7.8, containing 10 mM 2-mercaptoethanol, in the presence or absence of 0.006 mM of the wild-type rhCyPA or its variants at 20°C; Penaeus chinensis [Zhang 2013]
- the arginine kinase modified by DTNB can be fully reactivated by dithiothreitol in a monophasic kinetic course; Locusta migratoria manilensis [Zhu 2007]
- the folding rate partly recovers to 60% as the inducing concentration of 1,1,1,3,3,3-hexafluoroisopropanol increases to 10% (v/v); Penaeus chinensis [Li 2012]
- there are at least two intermediates in the refolding of urea-denatured dimeric arginine kinase. I1 (existing in 1.8-1.4 M urea) and I2 (existing in 0.8-0.4 M urea). I1 is a monomeric globular intermediate. I2 is an active native-like intermediate. The refolding of arginine kinase possesses a burst phase, fast phase and slow phase, which involves at least the burst phase intermediates; Apostichopus japonicus [Qin 2007]

References:
[Reddy 1991] Reddy, S.R.; Roustan, C.; Benyamin, Y Purification and properties of two molecular forms of arginine kinase from the adductor muscle of the scallop, Pecten maximus (1991), Comp. Biochem. Physiol. B, 99, 387-394.
[Rockstein 1972] Rockstein, M.; Kumar, S.S. Arginine kinase from the housefly, Musca domestica. Purification and properties (1972), Insect Biochem., 2, 344-352.
[Suzuki 2003] Suzuki, T.; Tomoyuki, T.; Uda, K. Kinetic properties and structural characteristics of an unusual two-domain arginine kinase of the clam Corbicula japonica (2003), FEBS Lett., 533, 95-98.
[Pereira 2002] Pereira, C.A.; Alonso, G.D.; Torres, H.N.; Flawia, M.M. Arginine kinase: a common feature for management of energy reserves in African and American flagellated trypanosomatids (2002), J. Eukaryot. Microbiol., 49, 82-85.
[Zhou 1997] Zhou, G.; Parthasarathy, G.; Somasundaram, T.; Ables, A.; Roy, L.; Strong, S.J.; Ellington, W.R.; Chapman, M.S. Expression, purification from inclusion bodies, and crystal characterization of a transition state analog complex of arginine kinase: a model for studying phosphagen kinases (1997), Protein Sci., 6, 444-449.
[Binder 2001] Binder, M.; Mahler, V.; Hayek, B.; Sperr, W.R.; Scholler, M.; Prozell, S.; Wiedermann, G.; Valent, P.; Valenta, R.; Duchene, M. Molecular and immunological characterization of arginine kinase from the Indianmeal moth, Plodia interpunctella, a novel cross-reactive invertebrate pan-allergen (2001), J. Immunol., 167, 5470-5477.
[Strong 1996] Strong, S.J.; Ellington, W.R. Expression of horseshoe crab arginine kinase in Escherichia coli and site-directed mutations of the reactive cysteine peptide (1996), Comp. Biochem. Physiol. B, 113, 809-816.
[Guo 2003] Guo, S.Y.; Guo, Z.; Guo, Q.; Chen, B.Y.; Wang, X.C. Expression, purification, and characterization of arginine kinase from the sea cucumber Stichopus japonicus (2003), Protein Expr. Purif., 29, 230-234.
[Yousef 2002] Yousef, M.S.; Fabiola, F.; Gattis, J.L.; Somasundaram, T.; Chapman, M.S. Refinement of the arginine kinase transition-state analogue complex at 1.2 A resolution: mechanistic insights (2002), Acta Crystallogr. Sect. D, 58, 2009-2017.
[Pereira 2000] Pereira, C.A.; Alonso, G.D.; Paveto, M.C.; Iribarren, A.; Cabanas, M.L.; Torres, H.N.; Flawia, M.M. Trypanosoma cruzi arginine kinase characterization and cloning. A novel energetic pathway in protozoan parasites (2000), J. Biol. Chem., 275, 1495-1501.
[Gattis 2004] Gattis, J.L.; Ruben, E.; Fenley, M.O.; Ellington, W.R.; Chapman, M.S. The active site cysteine of arginine kinase: structural and functional analysis of partially active mutants (2004), Biochemistry, 43, 8680-8689.
[Zhang 2006a] Zhang, J.W.; Guo, Q.; Zhao, T.J.; Liu, T.T.; Wang, X.C. Two fused proteins combining Stichopus japonicus arginine kinase and rabbit muscle creatine kinase (2006), Biochemistry (Moscow), 71, 983-988.
[Wu 2007a] Wu, Q.Y.; Li, F.; Zhu, W.J.; Wang, X.Y. Cloning, expression, purification, and characterization of arginine kinase from Locusta migratoria manilensis (2007), Comp. Biochem. Physiol. B Biochem. Mol. Biol., 148, 355-362.
[Wickramasinghe 2007] Wickramasinghe, S.; Uda, K.; Nagataki, M.; Yatawara, L.; Rajapakse, R.P.; Watanabe, Y.; Suzuki, T.; Agatsuma, T. Toxocara canis: molecular cloning, characterization, expression and comparison of the kinetics of cDNA-derived arginine kinase (2007), Exp. Parasitol., 117, 124-132.
[Tanaka 2007] Tanaka, K.; Ichinari, S.; Iwanami, K.; Yoshimatsu, S.; Suzuki, T. Arginine kinase from the beetle Cissites cephalotes (Olivier). Molecular cloning, phylogenetic analysis and enzymatic properties (2007), Insect Biochem. Mol. Biol., 37, 338-345.
[Zhang 2006b] Zhang, J.W.; Zhao, T.J.; Wang, S.L.; Guo, Q.; Liu, T.T.; Zhao, F.; Wang, X.C. The roles of C-terminal loop residues of dimeric arginine kinase from sea cucumber Stichopus japonicus in catalysis, specificity and structure (2006), Int. J. Biol. Macromol., 38, 203-210.
[Tang 2006] Tang, H.M.; Yang, Y.Y.; Zhang, S.F. Effects of aspartic acid and potassium chloride on arginine kinase from shrimp (2006), Int. J. Biol. Macromol., 40, 15-21.
[Xia 2007] Xia, Y.; Park, Y.D.; Mu, H.; Zhou, H.M.; Wang, X.Y.; Meng, F.G. The protective effects of osmolytes on arginine kinase unfolding and aggregation (2007), Int. J. Biol. Macromol., 40, 437-443.
[Zhu 2007] Zhu, W.J.; Li, M.; Wang, X.Y. Chemical modification studies on arginine kinase: Essential cysteine and arginine residues at the active site (2007), Int. J. Biol. Macromol., 41, 564-571.
[Uda 2007] Uda, K.; Suzuki, T. A novel arginine kinase with substrate specificity towards D-arginine (2007), Protein J., 26, 281-291.
[Li 2006] Li, M.; Wang, X.Y.; Bai, J.G. Purification and characterization of arginine kinase from locust (2006), Protein Pept. Lett., 13, 405-410.
[Fernandez 2007] Fernandez, P.; Haouz, A.; Pereira, C.A.; Aguilar, C.; Alzari, P.M. The crystal structure of Trypanosoma cruzi arginine kinase (2007), Proteins Struct. Funct. Bioinform., 69, 209-212.
[Sawada 2008] Sawada, N.; Salomone, S.; Kim, H.H.; Kwiatkowski, D.J.; Liao, J.K. Regulation of endothelial nitric oxide synthase and postnatal angiogenesis by Rac1 (2008), Circ. Res., 103, 360-368.
[Wu 2007b] Wu, Q.; Li, F.; Zhu, W.; Wang, X. Cloning, expression, purification, and characterization of arginine kinase from Locusta migratoria manilensis (2007), Comp. Biochem. Physiol. B, 148B, 355-362.
[Andrews 2008] Andrews, L.D.; Graham, J.; Snider, M.J.; Fraga, D. Characterization of a novel bacterial arginine kinase from Desulfotalea psychrophila (2008), Comp. Biochem. Physiol. B, 150, 312-319.
[Uda 2008] Uda, K.; Yamamoto, K.; Iwasaki, N.; Iwai, M.; Fujikura, K.; Ellington, W.R.; Suzuki, T. Two-domain arginine kinase from the deep-sea clam Calyptogena kaikoi - evidence of two active domains (2008), Comp. Biochem. Physiol. B, 151, 176-182.
[Wu 2008a] Wu, Q.Y.; Li, F.; Wang, X.Y. Evidence that amino-acid residues are responsible for substrate synergism of locust arginine kinase (2008), Insect Biochem. Mol. Biol., 38, 59-65.
[Qin 2007] Qin, G.; Jianwei, Z.; Taotao, L.; Xicheng, W. Intermediates in the refolding of urea-denatured dimeric arginine kinase from Stichopus japonicus (2007), Int. J. Biol. Macromol., 41, 521-528.
[Tada 2008] Tada, H.; Nishimura, Y.; Suzuki, T. Cooperativity in the two-domain arginine kinase from the sea anemone Anthopleura japonicus (2008), Int. J. Biol. Macromol., 42, 46-51.
[Liu 2008] Liu, T.T.; Wang, X.C. Effects of N-terminal deletion mutation on arginine kinase from the sea cucumber Stichopus japonicus (2008), Int. J. Biol. Macromol., 42, 68-74.
[Conejo 2008] Conejo, M.; Bertin, M.; Pomponi, S.A.; Ellington, W.R. The early evolution of the phosphagen kinases - insights from choanoflagellate and poriferan arginine kinases (2008), J. Mol. Evol., 66, 11-20.
[Wang 2009] Wang, J.S.; Zheng, Z.L.; Lei, J.; Pan, J.C.; Zou, G.L. Cloning, expression, characterization and phylogenetic analysis of arginine kinase from greasyback shrimp (Metapenaeus ensis) (2009), Comp. Biochem. Physiol. B, 153, 268-274.
[Yao 2009] Yao, C.L.; Ji, P.F.; Kong, P.; Wang, Z.Y.; Xiang, J.H. Arginine kinase from Litopenaeus vannamei: cloning, expression and catalytic properties (2009), Fish Shellfish Immunol., 26, 553-558.
[Werr 2009] Werr, M.; Cramer, J.; Ilg, T. Identification and characterization of two arginine kinases from the parasitic insect Ctenocephalides felis (2009), Insect Biochem. Mol. Biol., 39, 634-645.
[Liu 2009] Liu, Z.; Xia, L.; Wu, Y.; Xia, Q.; Chen, J.; Roux, K.H. Identification and characterization of an arginine kinase as a major allergen from silkworm (Bombyx mori) larvae (2009), Int. Arch. Allergy Immunol., 150, 8-14.
[Sheng 2009] Sheng, Q.; Lu, Z.R.; Mu, H.; Zou, H.C.; Zou, F.; Yao, S.J. The effect of Ag+ on arginine kinase: inhibition kinetics (2009), J. Biomol. Struct. Dyn., 27, 59-64.
[Wu 2011] Wu, Q.Y.; Li, F.; Wang, X.Y.; Chen, Z.J. Impact of inter-subunit interactions on the dimeric arginine kinase activity and structural stability (2011), Arch. Biochem. Biophys., 512, 61-68.
[Kang 2011] Kang, L.; Shi, H.; Liu, X.; Zhang, C.; Yao, Q.; Wang, Y.; Chang, C.; Shi, J.; Cao, J.; Kong, J.; Chen, K. Arginine kinase is highly expressed in a resistant strain of silkworm (Bombyx mori, Lepidoptera): Implication of its role in resistance to Bombyx mori nucleopolyhedrovirus (2011), Comp. Biochem. Physiol. B, 158, 230-234.
[Arockiaraj 2011] Arockiaraj, J.; Vanaraja, P.; Easwvaran, S.; Singh, A.; Alinejaid, T.; Othman, R.Y.; Bhassu, S. Gene profiling and characterization of arginine kinase-1 (MrAK-1) from freshwater giant prawn (Macrobrachium rosenbergii) (2011), Fish Shellfish Immunol., 31, 81-89.
[Tada 2010] Tada, H.; Suzuki, T. Cooperativity in the two-domain arginine kinase from the sea anemone Anthopleura japonicus. II. Evidence from site-directed mutagenesis studies (2010), Int. J. Biol. Macromol., 47, 250-254.
[Liu 2011] Liu, N.; Wang, J.S.; Wang, W.D.; Pan, J.C. The interaction between residues 62 and 193 play a key role in activity and structural stability of arginine kinase (2011), Int. J. Biol. Macromol., 49, 402-408.
[Wu 2012] Wu, Q.Y.; Li, F.; Wang, X.Y.; Xu, K.L. Evidence that the amino acid residue Ile121 is involved in arginine kinase activity and structural stability (2012), Int. J. Biol. Macromol., 51, 369-377.
[Li 2013] Li, F.; Wu, Q.Y.; Wang, X.Y. The amino acid residue L113 is involved in arginine kinase activity and structural stability (2013), Int. J. Biol. Macromol., 52, 198-205.
[Wang 2013a] Wang, W.D.; Wang, J.S.; Shi, Y.L.; Zhang, X.C.; Pan, J.C.; Zou, G.L. Mutation of residue arginine 330 of arginine kinase results in the generation of the oxidized form more susceptible (2013), Int. J. Biol. Macromol., 54, 238-243.
[Shen 2012] Shen, H.W.; Cao, M.J.; Cai, Q.F.; Ruan, M.M.; Mao, H.Y.; Su, W.J.; Liu, G.M. Purification, cloning, and immunological characterization of arginine kinase, a novel allergen of Octopus fangsiao (2012), J. Agric. Food Chem., 60, 2190-2199.
[Bragg 2012] Bragg, J.; Rajkovic, A.; Anderson, C.; Curtis, R.; Van Houten, J.; Begres, B.; Naples, C.; Snider, M.; Fraga, D.; Singer, M. Identification and characterization of a putative arginine kinase homolog from Myxococcus xanthus required for fruiting body formation and cell differentiation (2012), J. Bacteriol., 194, 2668-2676.
[Nagataki 2012] Nagataki, M.; Uda, K.; Jarilla, B.R.; Tokuhiro, S.; Wickramasinghe, S.; Suzuki, T.; Blair, D.; Agatsuma, T. Molecular and catalytic properties of an arginine kinase from the nematode Ascaris suum (2012), J. Helminthol., 86, 276-286.
[Uda 2010] Uda, K.; Matumoto, A.; Suzuki, T. Identification of the key amino acid residues in Sabellastarte arginine kinase for distinguishing chiral guanidino substrates (d- and l-arginine) (2010), J. Mol. Catal. B, 64, 75-80.
[Shen 2011] Shen, Y.; Cao, M.J.; Cai, Q.F.; Su, W.J.; Yu, H.L.; Ruan, W.W.; Liu, G.M. Purification, cloning, expression and immunological analysis of Scylla serrata arginine kinase, the crab allergen (2011), J. Sci. Food Agric., 91, 1326-1335.
[Suzuki 2012] Suzuki, T.; Yamamoto, K.; Tada, H.; Uda, K. Cold-adapted features of arginine kinase from the deep-sea clam Calyptogena kaikoi (2012), Mar. Biotechnol., 14, 294-303.
[Wang 2013b] Wang, J.; Yang, K.; Zhang, X. Characterization of the interaction between arginine kinase and siRNA (2013), Mar. Biotechnol., 15, 368-374.
[Kulathunga 2012] Kulathunga, D.G.; Wickramasinghe, S.; Rajapakse, R.P.; Yatawara, L.; Jayaweera, W.R.; Agatsuma, T. Immunolocalization of arginine kinase (AK) in Toxocara canis, Toxocara vitulorum, and Ascaris lumbricoides (2012), Parasitol. Res., 111, 663-671.
[Ilg 2012] Ilg, T.; Werr, M. Arginine kinase of the sheep blowfly Lucilia cuprina: Gene identification and characterization of the native and recombinant enzyme (2012), Pestic. Biochem. Physiol., 102, 115-123.
[Li 2012] Li, H.L.; Zhou, S.M.; Park, D.; Jeong, H.O.; Chung, H.Y.; Yang, J.M.; Meng, F.G.; Hu, W.J. Deceleration of arginine kinase refolding by induced helical structures (2012), Protein J., 31, 267-274.
[Michibata 2014] Michibata, J.; Okazaki, N.; Motomura, S.; Uda, K.; Fujiwara, S.; Suzuki, T. Two arginine kinases of Tetrahymena pyriformis: characterization and localization (2014), Comp. Biochem. Physiol. B, 171, 34-41.
[Fraga 2015] Fraga, D.; Aryal, M.; Hall, J.E.; Rae, E.; Snider, M. Characterization of the arginine kinase isoforms in Caenorhabditis elegans (2015), Comp. Biochem. Physiol. B, 187, 85-101.
[Yano 2016] Yano, D.; Mimura, S.; Uda, K.; Suzuki, T. Arginine kinase from Myzostoma cirriferum, a basal member of annelids (2016), Comp. Biochem. Physiol. B, 198, 73-78.
[Umair 2013] Umair, S.; Knight, J.S.; Bland, R.J.; Simpson, H.V. Molecular and biochemical characterisation of arginine kinases in Haemonchus contortus and Teladorsagia circumcincta (2013), Exp. Parasitol., 134, 362-367.
[Zhang 2013] Zhang, X.C.; Wang, W.D.; Wang, J.S.; Pan, J.C. PPIase independent chaperone-like function of recombinant human cyclophilin A during arginine kinase refolding (2013), FEBS Lett., 587, 666-672.
[Chen 2013] Chen, H.L.; Mao, H.Y.; Cao, M.J.; Cai, Q.F.; Su, W.J.; Zhang, Y.X.; Liu, G.M. Purification, physicochemical and immunological characterization of arginine kinase, an allergen of crayfish (Procambarus clarkii) (2013), Food Chem. Toxicol., 62, 475-484.
[Suzuki 2013] Suzuki, T.; Soga, S.; Inoue, M.; Uda, K. Characterization and origin of bacterial arginine kinases (2013), Int. J. Biol. Macromol., 57, 273-277.
[Wu 2014] Wu, Q.Y.; Guo, H.Y.; Geng, H.L.; Ru, B.M.; Cao, J.; Chen, C.; Zeng, L.Y.; Wang, X.Y.; Li, F.; Xu, K.L. T273 plays an important role in the activity and structural stability of arginine kinase (2014), Int. J. Biol. Macromol., 63, 21-28.
[Si 2014] Si, Y.X.; Song, J.J.; Fang, N.Y.; Wang, W.; Wang, Z.J.; Yang, J.M.; Qian, G.Y.; Yin, S.J.; Park, Y.D. Purification, characterization, and unfolding studies of arginine kinase from Antarctic krill (2014), Int. J. Biol. Macromol., 67, 426-432.
[Suzuki 2014] Suzuki, T.; Kanou, Y. Two distinct arginine kinases in Neocaridina denticulate: psychrophilic and mesophilic enzymes (2014), Int. J. Biol. Macromol., 67, 433-438.
[Lopez-Zavala 2013] Lopez-Zavala, A.A.; Garcia-Orozco, K.D.; Carrasco-Miranda, J.S.; Sugich-Miranda, R.; Velazquez-Contreras, E.F.; Criscitiello, M.F.; Brieba, L.G.; Rudino-Pinera, E.; Sotelo-Mundo, R.R. Crystal structure of shrimp arginine kinase in binary complex with arginine-a molecular view of the phosphagen precursor binding to the enzyme (2013), J. Bioenerg. Biomembr., 45, 511-518.
[Zhang 2016] Zhang, G.; Yan, G.; Yang, X.; Wong, Y.; Sun, J.; Zhang, Y.; He, L.; Xu, Y.; Qian, P. Characterization of arginine kinase in the barnacle Amphibalanus amphitrite and its role in the larval settlement (2016), J. Exp. Zool. B, 326, 237-249.
[Ooi 2015] Ooi, C.P.; Rotureau, B.; Gribaldo, S.; Georgikou, C.; Julkowska, D.; Blisnick, T.; Perrot, S.; Subota, I.; Bastin, P. The flagellar arginine kinase in Trypanosoma brucei is important for infection in tsetse flies (2015), PLoS ONE, 10, e0133676.
[Voncken 2013] Voncken, F.; Gao, F.; Wadforth, C.; Harley, M.; Colasante, C. The phosphoarginine energy-buffering system of Trypanosoma brucei involves multiple arginine kinase isoforms with different subcellular locations (2013), PLoS ONE, 8, e65908.
[Fang 2014] Fang, N.; Lee, J.; Yin, S.; Wang, W.; Wang, Z.; Yang, J.; Qian, G.; Si, Y.; Park, Y. Effects of osmolytes on arginine kinase from Euphausia superba: A study on thermal denaturation and aggregation (2014), Process Biochem., 49, 936-947.
[Dong 2019] Dong, F.; Zhang, N.; Xie, Z.; Meng, X.; Qian, K.; Ji, C.; Lu, M.; Du, Y.; Wang, J. Characterization and in vitro expression of arginine kinase gene in the invasive western flower thrips, Frankliniella occidentalis (2019), Comp. Biochem. Physiol. B, 229, 51-57 .
[Laino 2017] Laino, A.; Lopez-Zavala, A.A.; Garcia-Orozco, K.D.; Carrasco-Miranda, J.S.; Santana, M.; Stojanoff, V.; Sotelo-Mundo, R.R.; Garcia, C.F. Biochemical and structural characterization of a novel arginine kinase from the spider Polybetes pythagoricus (2017), PeerJ, 5, e3787 .
[Matsuo 2017] Matsuo, T.; Yano, D.; Uda, K.; Iwasaki, N.; Suzuki, T. Arginine kinases from the precious corals Corallium rubrum and Paracorallium japonicum presence of two distinct arginine kinase gene lineages in Cnidarians (2017), Protein J., 36, 502-512 .